Organism: Homo sapiens

Regulation collected from pathway and interaction resources:
NGF (Beta-nerve growth factor) acts on [this gene product] [CellTalkDB; PMID 30061605]
AR (Androgen receptor) regulates transcription of [this gene product] [HTRIdb; PMID 20610535]

Intercellular roles and location: cell surface, intracellular, plasma membrane, plasma membrane transmembrane, receptor, transmembrane, transmembrane predicted

Target: SORCS2
Identifier: Q96PQ0
Protein name: VPS10 domain-containing receptor SorCS2